ADAR1-mediated RNA editing in metabolic disorders
The Role of RNA Editing in Cancer Development and Metabolic Disorders. Che-Pei Kung, et al. Front Endocrinol (Lausanne). 2018;9:762. PMC6305585, F5

ADAR1-mediated RNA editing in metabolic disorders. The color of the first arrow in each pathway indicates the mechanism (refer to Figure ) by which ADAR1 regulates its direct targets, depicted in pink shapes. Additional activators of specific pathway steps are depicted in red rounded rectangles. Specific diseases and phenotypes/functions affected by ADAR1-mediated RNA editing are only labeled in the first appearance (ex. CVD). CVD, cardiovascular disease; SMC, smooth muscle cell. The figure was created with BioRender.

Possible Mus musculus genes, matched automatically to the figure's text: smc, Acta2, Ctss
